Protein: PTEN (phosphatase and tensin homolog)
Organism: Homo sapiens
Source: PhosphoSitePlus regulatory sites
Protein type: Carbohydrate Metabolism - inositol phosphate; EC 3.1.3.16; EC 3.1.3.48; EC 3.1.3.67; Motility/polarity/chemotaxis; Nuclear receptor co-regulator; PHOSPHATASE; Phosphatase, lipid; Tumor suppressor
UniProt: P60484

Modified sites with a known effect (34):
- K13 ubiquitylation: KEIVSRNkRRYQEDG | function: protein degradation; intracellular localization | process: apoptosis, induced; exocytosis, induced | note: inhibition of PTEN nuclear translocation  protects against ischemic-neuronal injuries; Ndfip regulates of the exosomal export of PTEN, | PMID 23012657; 23637190; 28193700
- Y27 phosphorylation: GFDLDLTyIYPNIIA | function: activity, inhibited | note: PTEN downregulation | PMID 23995781
- K60 ubiquitylation: VVRFLDSkHKNHYKI | function: protein degradation; phosphorylation | note: AKT S473 increased ; regulates the HCC cell chemoresistance (chemoresistant) | PMID 34785642
- K66 ubiquitylation: SKHKNHYkIYNLCAE | function: protein degradation; ubiquitination | note: PTEN dephosphorylates master regulators of EMT in vivo;  K27-linked polyubiquitination alters PTEN substrate binding; converted PTEN from a phosphoinositide/protein tyrosine phosphatase to a protein serine/threonine phosphatase | PMID 27405757; 30631154
- Y68 phosphorylation: HKNHYKIyNLCAERH | function: protein stabilization | PMID 22891331
- K80 ubiquitylation: ERHYDTAkFNCRVAQ | function: ubiquitination | note: PTEN dephosphorylates master regulators of EMT in vivo;  K27-linked polyubiquitination alters PTEN substrate binding; converted PTEN from a phosphoinositide/protein tyrosine phosphatase to a protein serine/threonine phosphatase | PMID 30631154
- S113 phosphorylation: EDLDQWLsEDDNHVA | function: intracellular localization | process: autophagy, induced | note: nuclear translocation | PMID 25701194
- K125 acetylation: HVAAIHCkAGKGRTG | function: molecular association, regulation; enzymatic activity, inhibited; phosphorylation | process: cell cycle regulation; carcinogenesis, inhibited; signaling pathway regulation | protein binding: MTA1 (induced) | note: decreases p-Akt at S473; regulation of PI3K/AKT pathway, reduced phosphorylation of Akt | PMID 16829519; 25447541
- K128 acetylation: AIHCKAGkGRTGVMI | function: molecular association, regulation; intracellular localization; enzymatic activity, inhibited; phosphorylation | process: cell cycle regulation; DNA repair, induced; carcinogenesis, inhibited; transcription, induced; signaling pathway regulation | protein binding: MTA1 (induced) | note: K128R suppress AKT phosphorylation on S473; decreases p-Akt at S473; regulation of PI3K/AKT pathway, reduced phosphorylation of Akt | PMID 16829519; 25447541; 29739874
- Y138 phosphorylation: TGVMICAyLLHRGKF | function: phosphorylation | process: transcription, inhibited; signaling pathway regulation | note: induces NKAP dephosphorylation and suppresses RELA phosphorylation, regulates PTEN/NKAP/NF-KB/PDHK1 signaling | PMID 31461649
- Y155 phosphorylation: AQEALDFyGEVRTRD | function: protein stabilization; molecular association, regulation | protein binding: WWP2 (disrupted) | PMID 21532586; 22891331
- K163 acetylation: GEVRTRDkKGVTIPS | function: intracellular localization; protein conformation; phosphorylation | process: carcinogenesis, inhibited; cell growth, inhibited; cell motility, inhibited | note: inhibits AKT phosphorylation | PMID 26279303
- Y174 phosphorylation: TIPSQRRyVYYYSYL | function: activity, inhibited | note: PTEN downregulation | PMID 23995781
- S179 phosphorylation: RRYVYYYsYLLKNHL | function: ubiquitination; intracellular localization; phosphorylation | process: carcinogenesis, induced; cell motility, induced; apoptosis, inhibited; signaling pathway regulation | note: induces AKT phosphoylation thus regulating the P13K-AKT signaling pathway | PMID 37940999
- S229 phosphorylation: VKIYSSNsGPTRRED | domain PTEN_C2 | process: cell motility, altered | PMID 15793569
- T232 phosphorylation: YSSNSGPtRREDKFM | domain PTEN_C2 | process: cell motility, altered | PMID 15793569
- K235 ubiquitylation: RFLDSKHkNHYKIYN | function: protein degradation | PMID 31685992
- K239 ubiquitylation: SKHKNHYkIYNLCAE | function: protein degradation | PMID 31685992
- Y240 phosphorylation: RREDKFMyFEFPQPL | domain PTEN_C2 | function: enzymatic activity, induced | process: cell growth, altered | PMID 11948419
- K254 sumoylation: LPVCGDIkVEFFHKQ | domain PTEN_C2 | function: protein stabilization; ubiquitination; intracellular localization | process: cell cycle regulation; carcinogenesis, inhibited; apoptosis, induced; cell growth, inhibited | PMID 23888040; 24344134; 27506944; 27852060
- K266 sumoylation: HKQNKMLkKDKMFHF | domain PTEN_C2 | function: protein stabilization; molecular association, regulation; ubiquitination; intracellular localization | process: cell cycle regulation; carcinogenesis, inhibited; apoptosis, induced; cell growth, inhibited | protein binding: ubiquitin (disrupted) | PMID 23013792; 24344134; 27506944; 27852060
- K289 ubiquitylation: GPEETSEkVENGSLC | domain PTEN_C2 | function: protein degradation; intracellular localization | PMID 22103913; 28193700
- K289 sumoylation: GPEETSEkVENGSLC | domain PTEN_C2 | function: molecular association, regulation; ubiquitination; intracellular localization | protein binding: ubiquitin (disrupted) | note: SUMO 1 modification inhibits ubiquitination | PMID 23013792
- Y315 phosphorylation: RADNDKEyLVLTLTK | domain PTEN_C2 | function: enzymatic activity, induced | process: cell growth, altered | PMID 11948419
- K327 ubiquitylation: LTKNDLDkANKDKAN | function: protein degradation; phosphorylation | note: AKT S473 increased ; regulates the HCC cell chemoresistance (chemoresistant) | PMID 34785642
- Y336 phosphorylation: NKDKANRyFSPNFKV | domain PTEN_C2 | function: protein stabilization; molecular association, regulation | protein binding: NEDD4 iso4 (disrupted) | PMID 19345329
- T366 phosphorylation: ASSSTSVtPDVSDNE | function: molecular association, regulation; intracellular localization; activity, inhibited | protein binding: RAD52 (induced) | note: facilitates translocation to chromatin and interaction with RAD52 | PMID 16107342; 24047694
- S370 phosphorylation: TSVTPDVsDNEPDHY | function: molecular association, regulation; protein stabilization; intracellular localization; enzymatic activity, inhibited | protein binding: PTEN (disrupted); RAD52 (induced) | note: facilitates translocation to chromatin and interaction with RAD52 | PMID 11035045; 17565999; 24047694
- S380 phosphorylation: EPDHYRYsDTTDSDP | function: molecular association, regulation; protein stabilization; intracellular localization; enzymatic activity, inhibited; protein conformation; phosphorylation; enzymatic activity, altered | process: cell cycle regulation; carcinogenesis, induced; signaling pathway regulation; transcription, altered; neural plasticity; cell differentiation, altered; chromatin organization, altered; cell motility, altered; apoptosis, inhibited | protein binding: PTEN (induced); PTEN (disrupted) | other binding: DNA (induced) | note: regulates CHK1 phosphorylation and activation and H2AX phosphorylation | PMID 10866658; 11035045; 12077256; 17240336; 17565999; 22413754; 24706748; 24766807; 25823029; 33760042; 35884549; 36155262
- T382 phosphorylation: DHYRYSDtTDSDPEN | function: molecular association, regulation; protein stabilization; intracellular localization; enzymatic activity, inhibited; protein conformation; phosphorylation; enzymatic activity, altered | process: cell cycle regulation; neural plasticity; cell differentiation, altered; carcinogenesis, inhibited; chromatin organization, altered; cell motility, altered; transcription, altered | protein binding: PTEN (disrupted); AIP1 (disrupted) | other binding: DNA (induced) | note: induces EGFR degradation; regulates CHK1 phosphorylation and activation and H2AX phosphorylation | PMID 10866658; 11035045; 11431330; 17240336; 17565999; 22413754; 24766807; 25823029; 35240162; 36155262
- T383 phosphorylation: HYRYSDTtDSDPENE | function: molecular association, regulation; protein stabilization; intracellular localization; enzymatic activity, inhibited; protein conformation; phosphorylation; enzymatic activity, altered | process: cell cycle regulation; neural plasticity; cell differentiation, altered; carcinogenesis, inhibited; chromatin organization, altered; cell motility, altered; transcription, altered | protein binding: PTEN (induced); PTEN (disrupted); AIP1 (disrupted) | other binding: DNA (induced) | note: induces EGFR degradation; regulates CHK1 phosphorylation and activation and H2AX phosphorylation | PMID 10866658; 11035045; 11431330; 14976311; 17240336; 17565999; 22413754; 24766807; 25823029; 35240162; 36155262
- S385 phosphorylation: RYSDTTDsDPENEPF | function: molecular association, regulation; protein stabilization; enzymatic activity, inhibited; protein conformation; phosphorylation; enzymatic activity, altered | process: cell cycle regulation; neural plasticity; chromatin organization, altered | protein binding: PTEN (induced); PTEN (disrupted) | other binding: DNA (induced) | note: plays an important role in regulating spine density; regulates CHK1 phosphorylation and activation and H2AX phosphorylation; phosphorylation maintains PTEN as a monomer | PMID 11035045; 12077256; 17565999; 22413754; 24766807; 36155262
- T401 phosphorylation: EDQHTQItKV_____ | function: molecular association, regulation | protein binding: MAST2 (disrupted); DLG1 (disrupted) | PMID 10646847
- K402 acetylation: DQHTQITkV______ | function: molecular association, regulation | protein binding: AIP1 (induced); DLG1 (induced) | PMID 18757404
